Organism: Mus musculus
Source: miRTarBase
Content: experimentally tested microRNA to target interactions; genes are those of the organism named

Weak evidence from HITS-CLIP聽, PMID 24038734 (2):
Ankrd69, Thbs1

microRNA: hsa-let-7c-5p
